Class: enzyme

Members:
- peptidyl arginine deiminase 1: PADI1 (peptidyl arginine deiminase 1)
- peptidyl arginine deiminase 3: PADI3 (peptidyl arginine deiminase 3)
- peptidyl arginine deiminase 4: PADI4 (peptidyl arginine deiminase 4)

Target family: Peptidyl arginine deiminases (PADI)